AXIN1/2 (Axin homologs)
Signalling relations curated in SPIKE. Organism: Homo sapiens.
The encoded proteins interacts with adenomatosis polyposis coli, catenin beta-1, glycogen synthase kinase 3 beta, protein phosphate 2, and itself. This protein functions as a negative regulator of the wingless-type MMTV integration site family, member 1 (WNT) signaling pathway and can induce apoptosis

- Family with members: AXIN1, AXIN2
- Upstream: heterotrimeric G-proteins/C inhibits (-) AXIN1/2 by physical interaction. Drosophila [Egger-Adam 2010, PMID 19705439]
- Downstream: AXIN1/2 activates (+) APC/APC2 by physical interaction [van Es 1999, PMID 10021369] [Fagotto 1999, PMID 10330403]